MNXR123644: reaction in the MetaNetX namespace

Reaction: 4-hydroxy-3-(all-trans-hexaprenyl)benzoate (MNXM1371538) + 2 a reduced ferredoxin [iron-sulfur] cluster (MNXM169) + 2 H(+) (MNXM1) + O2 (MNXM735438) = 2 an oxidized ferredoxin [iron-sulfur] cluster (MNXM178) + 3,4-dihydroxy-5-(all-trans-hexaprenyl)benzoate (MNXM2783) + H2O (WATER)
Mass and charge balanced.
EC numbers: 1.14.15.M7

The same reaction in each source database:
- MetaCyc RXN3O-58: 4-hydroxy-3-hexaprenylbenzoate + dioxygen + 2 a reduced ferredoxin [iron-sulfur] cluster + 2 H+ => 3-all trans-hexaprenyl-4,5-dihydroxybenzoate + H2O + 2 an oxidized ferredoxin [iron-sulfur] cluster
